Translational Value of Tumor-Associated Lymphangiogenesis in Cholangiocarcinoma
Translational Value of Tumor-Associated Lymphangiogenesis in Cholangiocarcinoma. Massimiliano Cadamuro, et al. J Pers Med. 2022 Jul;12(7):1086. PMC9324584, F2

Molecular mechanisms regulating lymphangiogenesis in CCA. The recruitment of the lymphatic plexus in CCA is mediated by the coordinated action of neoplastic cells and stromal cells hosted in the tumor microenvironment. Tumor cholangiocytes (CCA), in response to a hypoxic stimulus, upregulate HIF-1α, which is responsible for the increased secretion of VEGF-A, PDGF-B, and PDGF-D. These mediators recruit CAFs, which in turn are induced to secrete VEGF-A and VEGF-C via an ERK/JNK-mediated pathway, ultimately responsible for the vascular assembly of LECs. CCA cells are also able to directly recruit LECs through a RIPK1/p38/JNK/AP-1-mediated pathway that stimulates VEGF-C and PEDF hypersecretion. This same pathway is also able to stimulate the secretion of proinflammatory cytokines such as TNF-α and IL-6, with effects on the inflammatory milieu of the tumor microenvironment. Finally, the secretion of THBS1 and THBS2 by CCA cells, which inhibit the release of VEGF-A by the other components of the tumor microenvironment (matrix), dampens tumor blood angiogenesis in CCA. See the main text for further description of the mechanisms involved. CCA, cholangiocarcinoma; TME, tumor microenvironment; Hif-1α, hypoxia-inducible factor-1α; VEGF, vascular endothelial growth factor; PDGF, platelet-derived growth factor; CAFs, cancer-associated fibroblasts; ERK, extracellular signal-regulated kinase; JNK, c-Jun N-terminal kinase; LECs, lymphatic endothelial cells; RIPK1, receptor-interacting protein kinase 1; AP-1, activation protein-1; PEDF, pigment epithelium-derived factor; THBS, thrombospondin. Legend: ↑, upregulation.

Automatic matches of the figure's words to Homo sapiens gene names (unchecked): THBS1, THBS2, VEGFA, PDGFB, PDGFD, IL6, VEGFC, PDGFRB
Automatic matches of the figure's words to Mus musculus gene names (unchecked): Hif1a, Thbs1, Thbs2, Vegfa, Pdgfd, Il6, Pdgfrb
